L-proline catabolic process to L-glutamate (Dmel)
GO-CAM causal activity model. Organism: Drosophila melanogaster.
Spontenous reaction in Rhea: RHEA:28234
pyrroline-5-carboxylate, the product of slgA is spontaneously converted to L-glutamic 5-semialdehyde, the substrate of P5CDh1
Gene products: P5CDh1, slgA

Steps, upstream to downstream:
1. proline dehydrogenase activity, enabled by slgA [mutant phenotype: PMID 8096642]
   L-proline zwitterion => (S)-1-pyrroline-5-carboxylate [PMID 8096642]
   occurs in: mitochondrion [PMID 8096642]
   part of: L-proline catabolic process [PMID 8096642]
   is constitutively upstream of step 2 (P5CDh1 L-glutamate gamma-semialdehyde dehydrogenase (NAD+) activity) [mutant phenotype: PMID 8096642]
2. L-glutamate gamma-semialdehyde dehydrogenase (NAD+) activity, enabled by P5CDh1 [sequence similarity: GO_REF:0000024]
   L-glutamic 5-semialdehyde zwitterion => L-glutamate(1-) [GO_REF:0000024]
   occurs in: mitochondrion [PMID 21168532]
   part of: L-proline catabolic process [PMID 21168532]